A scenario is the conversion of a defined substrate into a defined product. Each reaction list is pooled over the scenarios named above it and their alternative paths, so a single conversion may use only some of its reactions.

Scenario: Rhamnose to Lactate and GlyceroneP
  NAD + 1,2-Propanediol <=> NADH + H+ + L-Lactaldehyde (EC 1.1.1.77)
  H2O + NAD + L-Lactaldehyde => NADH + 2 H+ + L-Lactate (EC 1.2.1.-, 1.2.1.21, 1.2.1.22)
  L-Rhamnose <=> L-Rhamnulose (EC 5.3.1.14)
  ATP + L-Rhamnulose <=> ADP + H+ + L-Rhamnulose 1-phosphate (EC 2.7.1.5)
  L-Rhamnulose 1-phosphate <=> Glycerone-phosphate + L-Lactaldehyde (EC 4.1.2.19)

These steps belong to the SEED subsystem L-rhamnose utilization.